# CYB5R4
Organism: Homo sapiens
Identifier: Q7L1T6
Protein name: Cytochrome b5 reductase 4

Regulation collected from pathway and interaction resources:
AR (Androgen receptor) regulates transcription of CYB5R4 [HTRIdb; PMID 20610535]
hsa-miR-373-3p targets the mRNA of CYB5R4 [miRecords; PMID 15685193]

Intercellular roles and location: intracellular, transmembrane